Curated chemical-gene interactions, Comparative Toxicogenomics Database
Organism: Sus scrofa

The compound results in decreased activity of protein:
- MAOA (PMID 21195145)

Interactions in context:
- the compound inhibits the reaction [Paraoxon results in decreased activity of ACHE protein] (PMID 19428926, 20156534, 20971170)
- the compound inhibits the reaction [Sarin results in decreased activity of ACHE protein] (PMID 19428926, 20156534, 22230262)

Compound: Obidoxime Chloride (MeSH D009768)
